Organism: Homo sapiens
Source: CellChatDB v2

Ligand -> receptor pairs (+ joins subunits):
- CSPG4 -> ITGA3+ITGB1 (cell-cell contact; PMID 30213051)

Ligand-side genes: CSPG4 (Chondroitin sulfate proteoglycan 4)
Receptor genes: ITGA3 (Integrin alpha-3); ITGB1 (Integrin beta-1)

Signalling family: CSPG4 signalling